Pathway: AMP biosynthesis via de novo pathway
Organism: Coxiella burnetii (strain RSA 331 / Henzerling II)

Class: Purine metabolism

Sub-pathway: AMP from IMP
Step 1 of 2: Adenylosuccinate synthetase, gene purA (COXBURSA331_A0941), UniProt A9NCS8, EC 6.3.4.4
  IMP + L-aspartate + GTP = N(6)-(1,2-dicarboxyethyl)-AMP + GDP + phosphate + 2 H(+) [RHEA:15753]
  Cofactors: Mg(2+)
  Location: Cytoplasm
  Function: Plays an important role in the de novo pathway of purine nucleotide biosynthesis. Catalyzes the first committed step in the biosynthesis of AMP from IMP.
  Evidence for the pathway: by sequence model
